Organism: Homo sapiens
Source: miRTarBase
Content: experimentally tested microRNA to target interactions; genes are those of the organism named

Repressed targets with strong evidence (5):
- CD151 (CD151 molecule (Raph blood group)): Luciferase reporter assay, qRT-PCR, Western blot; PMID 26032086
- CSF1 (colony stimulating factor 1): Luciferase reporter assay (site GAGGGGAGGCCAGCCCUGCCC, GAGGGGAGGCCAGUUAGAUAC); PMID 27107415
- STAT6 (signal transducer and activator of transcription 6): Luciferase reporter assay, qRT-PCR, Western blot; PMID 28235236
- STOML2 (stomatin like 2): Luciferase reporter assay, qRT-PCR, Western blot; PMID 25695396
- TERT (telomerase reverse transcriptase): Immunohistochemistry, Luciferase reporter assay, Microarray, qRT-PCR, Western blot (site AUUGUUCACCCCUCGCCCUGCCC, AUUGUUCACCCCUCGATGACGCC); PMID 24481448

Weak evidence from HITS-CLIP, PMID 19536157 (9):
- NKPD1 (NTPase KAP family P-loop domain containing 1)
- CACFD1 (calcium channel flower domain containing 1)
- CHSY1 (chondroitin sulfate synthase 1)
- ARL6IP4 (ARF like GTPase 6 interacting protein 4)
- LINC02897 (long independently transcribed non-coding RNA 2897)
- CFAP77 (cilia and flagella associated protein 77)
- PXDC1 (PX domain containing 1)
- FZR1 (fizzy and cell division cycle 20 related 1)
- CDH5 (cadherin 5)

Weak evidence from HITS-CLIP, PMID 21572407 (1):
COL13A1

Weak evidence from HITS-CLIP, PMID 22927820 (1):
PKD1

Weak evidence from HITS-CLIP, PMID 23313552 (6):
- EIF3L (eukaryotic translation initiation factor 3 subunit L)
- PLA2G4A (phospholipase A2 group IVA)
- PIM1 (Pim-1 proto-oncogene, serine/threonine kinase)
- FOLR1 (folate receptor alpha)
- RPL37A (ribosomal protein L37a)
- ZNF185 (zinc finger protein 185 with LIM domain)

Weak evidence from HITS-CLIP, PMID 23824327 (22):
ABLIM1, CD84, CDNF, CPE, CYCS, DHTKD1, ELP6, ERCC6L, EXOSC2, GNL1, IFNAR2, LONRF2, NAV1, PDE3A, RAB3B, TAB1, THBD, UNC13D, VDAC2, VEGFB, WDR13, WNT16

Weak evidence from HITS-CLIP, PMID 24906430 (1):
- DPYSL5 (dihydropyrimidinase like 5)

Weak evidence from HITS-CLIP, PMID 27418678 (4):
ARSD, DARS1, NAA20, PTPN14

Weak evidence from HITS-CLIP, PMID 28735896 (3):
- AKR1A1 (aldo-keto reductase family 1 member A1)
- KCNK5 (potassium two pore domain channel subfamily K member 5)
- MYH15 (myosin heavy chain 15)

Weak evidence from Microarray, PMID 22995316 (1):
CDK5R1

Weak evidence from PAR-CLIP, PMID 20371350 (14):
AMER2, BCL2L12, CC2D1B, CPNE5, FSCN1, LINC02907, MIDN, RBM23, SLC18B1, SMC4, SOX11, TBC1D4, TMEM184A, ZNF703

Weak evidence from PAR-CLIP, PMID 21572407 (6):
- PPP1R12A (protein phosphatase 1 regulatory subunit 12A)
- SENP5 (SUMO specific peptidase 5)
- SUMO1 (small ubiquitin like modifier 1)
- DCUN1D3 (defective in cullin neddylation 1 domain containing 3)
- HAND1 (heart and neural crest derivatives expressed 1)
- HEYL (hes related family bHLH transcription factor with YRPW motif like)

Weak evidence from PAR-CLIP, PMID 22012620 (5):
CRIPTO3, PUM2, RAB15, S100A2, ZNF546

Weak evidence from PAR-CLIP, PMID 22100165 (1):
APCDD1

Weak evidence from PAR-CLIP, PMID 22291592 (5):
- PNMA8B (PNMA family member 8B)
- TMEM151A (transmembrane protein 151A)
- MAP1LC3B (microtubule associated protein 1 light chain 3 beta)
- SLC2A13 (solute carrier family 2 member 13)
- EDAR (ectodysplasin A receptor)

Weak evidence from PAR-CLIP, PMID 23446348 (9):
- ABCG8 (ATP binding cassette subfamily G member 8)
- CREBZF (CREB/ATF bZIP transcription factor)
- FBXO41 (F-box protein 41)
- IRAK4 (interleukin 1 receptor associated kinase 4)
- PGPEP1 (pyroglutamyl-peptidase I)
- PPP1R15B (protein phosphatase 1 regulatory subunit 15B)
- TMEM145 (transmembrane protein 145)
- TUBB4A (tubulin beta 4A class IVa)
- ZXDB (zinc finger X-linked duplicated B)

Weak evidence from PAR-CLIP, PMID 23592263 (106):
ADISSP, ADO, ALKBH5, ARSK, ASB16, ASXL1, ATXN1L, ATXN7L3, B4GALT1, BCAS4, BRSK2, BTG2, C5orf24, CALML3, CALR, CARM1, CBX5, CDC42SE1, CES2, CHAC1, CLCN5, CPLX1, CREBRF, CRTAP, CYP20A1,
DPH2, DPM2, DTX2, EEF1A1, ENG, FAM131B, FN3K, GFER, GJB1, GLG1, GPR20, GXYLT2, HDLBP, HIVEP3, HOXC4, HOXD3, ID3, JADE2, KCNK3, KIAA0513, KLLN, KRT80, LHPP, LNPK, MBD4,
MEX3A, MLLT1, MLXIP, MORN4, MRPL34, MTHFSD, NCR3LG1, NECAP1, NSUN4, NUFIP2, PACSIN1, PAX2, PGAM4, PIP4K2A, PITPNM3, PLXNA1, POU3F1, POU3F3, PPM1H, PPM1L, PPP1R14A, PRICKLE4, PSMD3, RAC1, RAI1,
RESF1, RNF157, SAR1B, SDF4, SESN2, SETD1B, SIRPG, SLC30A7, SLC35H1, SLC38A4, SLFN12L, SP2, SPRED1, SREBF2, SSTR1, STOML3, SYT7, TAF1D, TBC1D13, TBC1D25, TEAD1, TMEM109, TMPRSS5, TOMM20, TP53,
TPI1, U2AF2, WAC, WNT7B, ZNF444, ZNF710

Weak evidence from PAR-CLIP, PMID 26701625 (73):
ACACA, AGO2, AHDC1, BBS5, BCAP31, BCL2L1, CALM3, CAPN15, CBX6, CBX8, CDCP1, CDKN1A, CELF1, CFL1, CHCHD10, ELFN2, FKBP8, FZD7, GAN, GTF3C1, HCN2, HIC2, HMGA1, HNRNPA0, HNRNPUL1,
IFITM3, IP6K1, ITM2C, KLHDC10, LARP1, LIMK1, MAFK, MAP2K7, MAP4, MAPKAPK2, MCL1, MCM5, MEF2D, MLF2, NACC1, NACC2, NDRG1, NFE2L1, NFIC, NONO, PGAM1, POLR2F, PRAG1, PTGES2, PTPN9,
RANGAP1, RPAP1, S100A16, SARS1, SBNO1, SELENON, SFN, SLC25A22, SOWAHC, STIP1, TBL3, TM9SF4, TOB2, TRAF7, TRPV2, USP22, WDR82, ZBTB7A, ZC3H7B, ZFP36, ZNF471, ZNF496, ZNF740

Weak evidence from PAR-CLIP, PMID 27292025 (16):
ADGRL1, BCL2L11, CTDSP2, DPPA4, IL31RA, KLF13, MDK, MNT, NBPF11, NDUFB11, NF2, POFUT3, POU4F1, RAD51, S100A11, TRMT2B

microRNA: hsa-miR-1207-5p
